Possible Homo sapiens genes, matched automatically to the figure's text: PTEN, TSC2, MTOR

Caption: PI3K-AKT-mTOR signalling pathway and associated hamartoma/overgrowth syndromes (PI3K subsumes PIK3CA and PIK3R2, AKT subsumes AKT1-3).
Paper: Forme fruste of Proteus syndrome: A limited form with bilateral plantar cerebriform collagenomas and varicose veins secondary to a mosaic AKT1 mutation. Jamie S. Wee, et al. JAMA Dermatol. ;150(9):990-993. PMC4281031, F3
Pathway figure: PI3K-AKT-mTOR signalling pathway and associated hamartoma/overgrowth syndromes (PI3K subsumes PIK3CA and PIK3R2, AKT subsumes AKT1-3)
